Lum
Organism: Mus musculus
Protein name: Lumican

Receptors in cell-cell communication lists:
Itgb1 (Integrin beta-1): listed by LIANA mouse consensus, OmniPath ligrecextra; PMID 32196115
Mmp14 (Matrix metalloproteinase-14): listed by ConnectomeDB2025; inferred from the human pair; PMID 25304424